MNXR132085: spore photoproduct lyase

Reaction: (5R)-5,6-Dihydro-5-(thymidin-7-yl)thymidine = Thymidylyl-(3'->5')-thymidylate
Not balanced or not checked.
Compounds:
- (5R)-5,6-Dihydro-5-(thymidin-7-yl)thymidine (MNXM165302; sabiorkM:28886)
- Thymidylyl-(3'->5')-thymidylate (MNXM169237; sabiorkM:28885)
EC numbers: 4.1.99.14 (spore photoproduct lyase)

The same reaction in each source database:
- SABIO-RK 13501: (5R)-5,6-Dihydro-5-(thymidin-7-yl)thymidine = Thymidylyl-(3'->5')-thymidylate
